GPR143: pathway-derived functional interactions
Reactome functional interaction network. Organism: Homo sapiens.

GPR143 is acted on by [catalysis, shared input] CYSLTR1, CYSLTR2.
GPR143 is functionally linked, without direction, to [same complex, shared input] GNA11, GNA14, GNA15, GNAQ, GNB1, GNG2.